EC 1.3.1.90: tRNA-dihydrouridine20a/20b synthase [NAD(P)+] (BRENDA)
Reaction: 5,6-dihydrouracil20a in tRNA + NAD(P)+ = uracil20a in tRNA + NAD(P)H + H+
Class: Oxidoreductases > Acting on the CH-CH group of donors > With NAD+ or NADP+ as acceptor
Synonyms: Dus4p, tRNA-dihydrouridine synthase 4

Protein in Saccharomyces cerevisiae: DUS4 (Q06063) [Xing 2004]
Reaction and mechanism in Saccharomyces cerevisiae: 5,6-dihydrouracil20a in tRNA + NAD(P)+ = uracil20a in tRNA + NAD(P)H + H+ ((1)) [Xing 2004]; 5,6-dihydrouracil20b in tRNA + NAD(P)+ = uracil20b in tRNA + NAD(P)H + H+ ((2)) [Xing 2004]
Natural substrates and products in Saccharomyces cerevisiae: uracil20a in tRNA + NAD(P)H + H+ -> 5,6-dihydrouracil20b in tRNA + NAD(P)+ (the enzyme specifically modifies uracil20a and uracil 20b in tRNA, e.g. tRNALeu(CAA) or tRNATyr) [Xing 2004]; uracil20b in tRNA + NAD(P)H + H+ -> 5,6-dihydrouracil20b in tRNA + NAD(P)+ (the enzyme specifically modifies uracil20a and uracil 20b in tRNA, e.g. tRNALeu(CAA) or tRNATyr) [Xing 2004]
Substrates and products in Saccharomyces cerevisiae: uracil20a in tRNA + NAD(P)H + H+ -> 5,6-dihydrouracil20a in tRNA + NAD(P)+ (e.g. tRNALeu(CAA) or tRNATyr) [Xing 2004]; uracil20b in tRNA + NAD(P)H + H+ -> 5,6-dihydrouracil20b in tRNA + NAD(P)+ (e.g. tRNALeu(CAA) or tRNATyr) [Xing 2004]
Function in Saccharomyces cerevisiae: physiological function (formation of dihydrouridine in yeast cytoplasmic tRNAs is carried out by a family of four dihydrouridine synthases (Dus1p, Dus2p, Dus3p, and Dus4p), each acting at specific positions in tRNAs. Dus1p modifies U16 and U17, Dus2p modifies U20, Dus3p modifies U47, and Dus4p modifies U20a and U20b. These four proteins are responsible for all dihydrouridine modification of cytoplasmic tRNAs in yeast) [Xing 2004]
Names used in Saccharomyces cerevisiae: Dus4p [Xing 2004]; tRNA-dihydrouridine synthase 4 [Xing 2004]

References:
[Xing 2004] Xing, F.; Hiley, S.L.; Hughes, T.R.; Phizicky, E.M. The specificities of four yeast dihydrouridine synthases for cytoplasmic tRNAs (2004), J. Biol. Chem., 279, 17850-17860.